Zotiraciclib citrate (USAN)
KEGG drug D11600

## Properties
Formula: C23H24N4O. C6H8O7
Exact mass: 564.2220
Mol weight: 564.59

## Efficacy
Antineoplastic

## Targets
CDK1
CDK2
CDK7
CDK9
JAK2
FLT3 (CD135)

## Pathways of the targets
Cell cycle (hsa04110)
PI3K-Akt signaling pathway (hsa04151)
Hematopoietic cell lineage (hsa04640)
Pathways in cancer (hsa05200)

## Class
Antineoplastic
DG03138  CDK inhibitor
Anti-inflammatory
DG01985  Disease modifying anti-rheumatic drug (DMARD)
DG02020  JAK inhibitor

## Classification
Drug groups > Antineoplastic > DG03138  CDK inhibitor > DG03058  Zotiraciclib
Drug groups > Anti-inflammatory > DG01985  Disease modifying anti-rheumatic drug (DMARD) > DG02020  JAK inhibitor > DG03058  Zotiraciclib
Target-based classification of drugs > Protein kinases > Serine/threonine kinases > CMGC group > CDK1
Target-based classification of drugs > Protein kinases > Serine/threonine kinases > CMGC group > CDK2
Target-based classification of drugs > Protein kinases > Serine/threonine kinases > CMGC group > CDK7
Target-based classification of drugs > Protein kinases > Serine/threonine kinases > CMGC group > CDK9
Target-based classification of drugs > Protein kinases > Receptor tyrosine kinases (RTK) > PDGFR family > FLT3 (CD135)
Target-based classification of drugs > Protein kinases > Non-receptor tyrosine kinases > JAK family > JAK2

## Comment
Chemical structure group: DG03058

## Cross-references
CAS: 1204918-73-9
PubChem: 405226467
